# pseudobaptigenin,[reduced NADPH---hemoprotein reductase]:oxygen oxidoreductase (2'-hydroxylating)
KEGG reaction R07746

Equation
Pseudobaptigenin + [Reduced NADPH---hemoprotein reductase] + Oxygen <=> 2',7-Dihydroxy-4',5'-methylenedioxyisoflavone + [Oxidized NADPH---hemoprotein reductase] + H2O

Compounds
H2O (C00001, H2O)
Oxygen (C00007, O2)
[Reduced NADPH---hemoprotein reductase] (C03024)
[Oxidized NADPH---hemoprotein reductase] (C03161)
Pseudobaptigenin (C10522, C16H10O5)
2',7-Dihydroxy-4',5'-methylenedioxyisoflavone (C16226, C16H10O6)

Substrate-product pairs
Pseudobaptigenin / 2',7-Dihydroxy-4',5'-methylenedioxyisoflavone (RC00046)

Pathways
Isoflavonoid biosynthesis (map00943)
Biosynthesis of secondary metabolites (map01110)

Enzymes
isoflavone 2'-hydroxylase (EC 1.14.14.90)

Orthologs
isoflavone/4'-methoxyisoflavone 2'-hydroxylase (CYP81E, K13260)
